Aconitic Acid
Rattus norvegicus, Comparative Toxicogenomics Database, MeSH D000156

Effects on cell and tissue processes:
- [ammonium 2,3,3,3-tetrafluoro-2-(heptafluoropropoxy)-propanoate affects carboxylic acid metabolic process] which results in increased abundance of Aconitic Acid analog, in Liver (PMID 38583503)
- [Cisplatin affects organic acid metabolic process] which results in decreased abundance of Aconitic Acid, in Serum (PMID 39182635)
- [Cisplatin affects regulation of metabolic process] which results in increased abundance of Aconitic Acid, in Urine (PMID 31926187)
